# HOXC9 (homeobox C9)

Organism: Homo sapiens
Source: CollecTRI2
Regulator class: DNA-binding transcription factor
Content: signed links from curated resources and from text mining of abstracts (ExTRI2); counts in brackets are statements of an increase or a decrease

Activated targets (1):
- KDM6B (lysine demethylase 6B): ExTRI2; PMID 30631055

Repressed targets (4):
- DAPK1 (death associated protein kinase 1): ExTRI2 (0 up, 4 down); PMID 26582930, 34159686
- CXCL8 (C-X-C motif chemokine ligand 8): ExTRI2, NTNU Curated (0 up, 2 down); PMID 21493894
- HOXB8 (homeobox B8): TRRUST; PMID 18534812
- TBX5 (T-box transcription factor 5): ExTRI2 (0 up, 2 down); PMID 24651482

Targets with no sign in the literature, given a negative sign by the database's default rules (1):
- HOXC8 (homeobox C8): ExTRI2, GEREDB; PMID 7547473
